Dystroglycan (DAG1, UniProt Q14118)

Organism: Homo sapiens

Function
The dystroglycan complex is involved in a number of processes including laminin and basement membrane assembly, sarcolemmal stability, cell survival, peripheral nerve myelination, nodal structure, cell migration, and epithelial polarization.

Regulation
Agrin activates (+) Dystroglycan
Laminin activates (+) Dystroglycan
Dystroglycan activates (+) Dystrophin
Dystroglycan activates (+) Actin, alpha skeletal muscle